Oas3 (MGI:MGI:2180850)
Organism: Mus musculus
Type: Gene Ontology causal activity model

Annotated activities:
- Oas3 has 2'-5'-oligoadenylate synthetase activity [direct assay: PMID 12396720]
- Oas3 has double-stranded RNA binding [direct assay: PMID 12396720]